MNXR156887: Exchange reaction for Losartan-N1-glucuronide in hepatic vein

Reaction: Losartan-N1-glucuronide [side 1] = Losartan-N1-glucuronide [side 2]
Mass and charge balanced. Transport between compartments.

The same reaction in each source database:
- BiGG EX_lstn1gluc_e (Exchange reaction for Losartan-N1-glucuronide in hepatic vein): Losartan-N1-glucuronide [model boundary] = Losartan-N1-glucuronide [extracellular]
- BiGG LSTN1GLUCitr: Losartan-N1-glucuronide [endoplasmic reticulum] = Losartan-N1-glucuronide [cytosol]
- BiGG LSTN1GLUCtev (Efflux of Losartan-N1-glucuronide into hepatic vein): Losartan-N1-glucuronide [extracellular] = Losartan-N1-glucuronide [cytosol]
- VMH LSTN1GLUCitr: Losartan-N1-glucuronide [cytosol] => Losartan-N1-glucuronide [endoplasmic reticulum]
- VMH LSTN1GLUCt: Losartan-N1-glucuronide [extracellular] => Losartan-N1-glucuronide [cytosol]
- VMH LSTN1GLUCtev: Losartan-N1-glucuronide [cytosol] => Losartan-N1-glucuronide [extracellular]
- VMH LSTN1GLUCtex: Losartan-N1-glucuronide [extracellular] => Losartan-N1-glucuronide [periplasm]
